Organism: Homo sapiens

Steps (the source gives no order):

1. miR-106a,(miR106b) microRNA binds CNOT6L mRNA
MicroRNA miR-106a (possibly also miR-106b) binds the CNOT5L mRNA. CNOT6L mRNA acts as a competing endogenous RNA (ceRNA) for PTEN, preventing binding of miR-106a microRNA to PTEN mRNA and PTEN downregulation (Tay et al. 2011).
CNOT6L mRNA + miR-106 RISC -> miR-106 RISC:CNOT6L mRNA
Location: cytosol
Where:
  miR-106 RISC = any of miR-106 Endonucleolytic RISC, miR-106 Nonendonucleolytic RISC
  miR-106 Endonucleolytic RISC = complex of TNRC6 (GW182), miR-106 Endonucleolytic Minimal RISC, MOV10
  TNRC6 (GW182) = any of TNRC6A, TNRC6B, TNRC6C
  miR-106 Endonucleolytic Minimal RISC = complex of miR-106, AGO2
  miR-106 = any of miR-106b (MIR106B), miR-106a (MIR106A)
  miR-106 Nonendonucleolytic RISC = complex of TNRC6 (GW182), Argonaute1/3/4: miR-106, MOV10
  Argonaute1/3/4: miR-106 = complex of miR-106, Nonendonucleolytic Argonaute
  Nonendonucleolytic Argonaute = any of AGO1, AGO3, AGO4
  miR-106 RISC:CNOT6L mRNA = complex of CNOT6L mRNA, miR-106 RISC
PMID: 22000013

2. miR-17 microRNA binds CNOT6L mRNA
MicroRNA miR-17 binds the CNOT6L mRNA. CNOT6L mRNA acts as a competing endogenous RNA (ceRNA) for PTEN, preventing binding of miR-17 microRNA to PTEN mRNA and PTEN downregulation (Tay et al. 2011).
miR-17 RISC + CNOT6L mRNA -> miR-17 RISC:CNOT6L mRNA
Location: cytosol
Where:
  miR-17 RISC = any of miR-17 Endonucleolytic RISC, miR-17 Nonendonucleolytic RISC
  miR-17 Endonucleolytic RISC = complex of TNRC6 (GW182), MOV10, miR-17 Endonucleolytic Minimal RISC
  miR-17 Endonucleolytic Minimal RISC = complex of AGO2, miR-17 (MIR17)
  miR-17 Nonendonucleolytic RISC = complex of TNRC6 (GW182), MOV10, Argonaute1/3/4: miR-17
  Argonaute1/3/4: miR-17 = complex of miR-17 (MIR17), Nonendonucleolytic Argonaute
  miR-17 RISC:CNOT6L mRNA = complex of miR-17 RISC, CNOT6L mRNA
PMID: 22000013

3. PTENP1 mRNA binds miR-19b RISC
PTENP1 mRNA is the product of the PTEN pseudogene PTENP1 and is highly homologous to PTEN mRNA. PTENP1 mRNA contains a perfect match for the miR-19 family of microRNAs, which target PTEN mRNA for degradation. miR-19b was shown to suppress both PTENP1 and PTEN transcript levels.
Overexpression of PTENP1 3'UTR results in de-repression of both PTEN mRNA and protein in the presence of mature PTEN-targeting microRNAs. Knockdown of PTENP1 decreases abundance of PTEN mRNA and protein. PTENP1 therefore functions as a competing endogenous RNA (ce-RNA) in microRNA-mediated PTEN regulation. PTENP1 losses have been reported in cancer (Poliseno et al. 2010).
PTENP1 mRNA + miR-19b RISC -> miR-19b RISC:PTENP1 mRNA
Location: cytosol
Where:
  miR-19b RISC = any of miR-19b Endonucleolytic RISC, miR-19b Nonendonucleolytic RISC
  miR-19b Endonucleolytic RISC = complex of TNRC6 (GW182), MOV10, miR-19b Endonucleolytic Minimal RISC
  miR-19b Endonucleolytic Minimal RISC = complex of AGO2, miR-19b
  miR-19b = any of miR-19b (MIR19B2), miR-19b (MIR19B1)
  miR-19b Nonendonucleolytic RISC = complex of TNRC6 (GW182), MOV10, Argonaute1/3/4: miR-19b
  Argonaute1/3/4: miR-19b = complex of Nonendonucleolytic Argonaute, miR-19b
  miR-19b RISC:PTENP1 mRNA = complex of PTENP1 mRNA, miR-19b RISC
PMID: 20577206

4. miR-20 microRNAs bind VAPA mRNA
MicroRNAs miR-20a and miR-20b bind the VAPA mRNA. VAPA mRNA acts as a competing endogenous RNA (ceRNA) for PTEN, preventing binding of miR-20 microRNAs to PTEN mRNA and PTEN downregulation (Tay et al. 2011).
miR-20 RISC + VAPA mRNA -> miR-20 RISC:VAPA mRNA
Location: cytosol
Where:
  miR-20 RISC = any of miR-20 Endonucleolytic RISC, miR-20 Nonendonucleolytic RISC
  miR-20 Endonucleolytic RISC = complex of TNRC6 (GW182), MOV10, miR-20 Endonucleolytic Minimal RISC
  miR-20 Endonucleolytic Minimal RISC = complex of AGO2, miR-20
  miR-20 = any of miR-20a (MIR20A), miR-20b (MIR20B)
  miR-20 Nonendonucleolytic RISC = complex of TNRC6 (GW182), Argonaute1/3/4: miR-20, MOV10
  Argonaute1/3/4: miR-20 = complex of Nonendonucleolytic Argonaute, miR-20
  miR-20 RISC:VAPA mRNA = complex of miR-20 RISC, VAPA mRNA
PMID: 22000013

5. PTENP1 mRNA binds miR-20 RISC
PTENP1 mRNA is the product of the PTEN pseudogene PTENP1 and is highly homologous to PTEN mRNA. PTENP1 mRNA contains a perfect match for the miR-20 family of microRNAs, which target PTEN mRNA for degradation. miR-20a was shown to suppress both PTENP1 and PTEN transcript levels, and it is possible that miR-20b functions in a similar manner.
Overexpression of PTENP1 3'UTR results in de-repression of both PTEN mRNA and protein in the presence of mature PTEN-targeting microRNAs. Knockdown of PTENP1 decreases abundance of PTEN mRNA and protein. PTENP1 therefore functions as a competing endogenous RNA (ce-RNA) in microRNA-mediated PTEN regulation. PTENP1 losses have been reported in cancer (Poliseno et al. 2010).
miR-20 RISC + PTENP1 mRNA -> miR-20 RISC:PTENP1 mRNA
Location: cytosol
Where:
  miR-20 RISC:PTENP1 mRNA = complex of miR-20 RISC, PTENP1 mRNA
PMID: 20577206

6. miR-19b microRNA binds CNOT6L mRNA
MicroRNA miR-19b, encoded by the MIR19B1 and MIR19B2 genes, binds the CNOT6L mRNA. CNOT6L mRNA acts as a competing endogenous RNA (ceRNA) for PTEN, preventing binding of miR-19b microRNA to PTEN mRNA and PTEN downregulation (Tay et al. 2011).
CNOT6L mRNA + miR-19b RISC -> miR-19b RISC:CNOT6L mRNA
Location: cytosol
Where:
  miR-19b RISC:CNOT6L mRNA = complex of CNOT6L mRNA, miR-19b RISC
PMID: 22000013

7. miR-106 microRNAs bind VAPA mRNA
MicroRNAs miR-106a and miR-106b bind the VAPA mRNA. VAPA mRNA acts as a competing endogenous RNA (ceRNA) for PTEN, preventing binding of miR-106 microRNAs to PTEN mRNA and PTEN downregulation (Tay et al. 2011).
miR-106 RISC + VAPA mRNA -> miR-106 RISC:VAPA mRNA
Location: cytosol
Where:
  miR-106 RISC:VAPA mRNA = complex of miR-106 RISC, VAPA mRNA
PMID: 22000013

8. miR-20 microRNAs bind CNOT6L mRNA
MicroRNAs miR-20a and miR-20b bind the CNOT6L mRNA. CNOT6L mRNA acts as a competing endogenous RNA (ceRNA) for PTEN, preventing binding of miR-20 microRNAs to PTEN mRNA and PTEN downregulation (Tay et al. 2011).
CNOT6L mRNA + miR-20 RISC -> miR-20 RISC:CNOT6L mRNA
Location: cytosol
Where:
  miR-20 RISC:CNOT6L mRNA = complex of CNOT6L mRNA, miR-20 RISC
PMID: 22000013

9. miR-19a microRNA binds VAPA mRNA
MicroRNA miR-19a binds the VAPA mRNA. VAPA mRNA acts as a competing endogenous RNA (ceRNA) for PTEN, preventing binding of miR-19a microRNA to PTEN mRNA and PTEN downregulation (Tay et al. 2011).
VAPA mRNA + miR-19a RISC -> miR-19a RISC:VAPA mRNA
Location: cytosol
Where:
  miR-19a RISC = any of miR-19a Endonucleolytic RISC, miR-19a Nonendonucleolytic RISC
  miR-19a Endonucleolytic RISC = complex of miR-19a Endonucleolytic Minimal RISC, TNRC6 (GW182), MOV10
  miR-19a Endonucleolytic Minimal RISC = complex of AGO2, miR-19a (MIR19A)
  miR-19a Nonendonucleolytic RISC = complex of TNRC6 (GW182), Argonaute1/3/4: miR-19a, MOV10
  Argonaute1/3/4: miR-19a = complex of Nonendonucleolytic Argonaute, miR-19a (MIR19A)
  miR-19a RISC:VAPA mRNA = complex of VAPA mRNA, miR-19a RISC
PMID: 22000013

10. miR-17 microRNA binds VAPA mRNA
MicroRNA miR-17 binds the VAPA mRNA. VAPA mRNA acts as a competing endogenous RNA (ceRNA) for PTEN, preventing binding of miR-17 microRNA to PTEN mRNA and PTEN downregulation (Tay et al. 2011).
miR-17 RISC + VAPA mRNA -> miR-17 RISC:VAPA mRNA
Location: cytosol
Where:
  miR-17 RISC:VAPA mRNA = complex of miR-17 RISC, VAPA mRNA
PMID: 22000013

11. miR-19a microRNA binds CNOT6L mRNA
MicroRNA miR-19a binds the CNOT6L mRNA. CNOT6L mRNA acts as a competing endogenous RNA (ceRNA) for PTEN, preventing binding of miR-19a microRNA to PTEN mRNA and PTEN downregulation (Tay et al. 2011).
CNOT6L mRNA + miR-19a RISC -> miR-19a RISC:CNOT6L mRNA
Location: cytosol
Where:
  miR-19a RISC:CNOT6L mRNA = complex of CNOT6L mRNA, miR-19a RISC
PMID: 22000013

Members (19): AGO1, AGO2, AGO3, AGO4, CNOT6L, MIR106A, MIR106B, MIR17, MIR19A, MIR19B1, MIR19B2, MIR20A, MIR20B, MOV10, PTENP1, TNRC6A, TNRC6B, TNRC6C, VAPA

Name of the pathway: Competing endogenous RNAs (ceRNAs) regulate PTEN translation
Reactome R-HSA-8948700

Part of: Regulation of PTEN mRNA translation

Coding and non-coding RNAs can prevent microRNAs from binding to PTEN mRNA. These RNAs are termed competing endogenous RNAs or ceRNAs. Transcripts of the pseudogene PTENP1 and mRNAs transcribed from SERINC1, VAPA and CNOT6L genes exhibit this activity (Poliseno et al. 2010, Tay et al. 2011, Tay et al. 2014). SERINC1 mRNA will be annotated in this context when additional experimental details become available.
PMID: 24429633, 22000013, 20577206